Pathway figure: Model depicting Rhb1-TOR signaling in the regulation of SAP2 expression
Paper: Rhb1 Regulates the Expression of Secreted Aspartic Protease 2 through the TOR Signaling Pathway in Candida albicans. Yu-Ting Chen, et al. Eukaryot Cell. 2012 Feb;11(2):168-182. PMC3272892, F7
Automatic matches of the figure's words to Homo sapiens gene names (unchecked): ELK3, FKBP1A, SLC6A1

Caption: Model depicting Rhb1-TOR signaling in the regulation of SAP2 expression. In the absence of Rhb1 (“1”) or in cells treated with rapamycin (“2”), TOR signaling directly or indirectly affects SAP2 expression by transmitting the signal from Gln3 and Gat1 to activate STP1 expression. The SPS complex processes Stp1, and the active form of Stp1 in turn triggers SAP2 expression. Sap2 is processed before secretion into the environment. Enriched extracellular amino acids from extracellular proteins digested by Sap2 or other protease may also transmit a signal to activate the Tor1 kinase (“3”) (which may or may not occur through the SPS sensor) to inhibit SAP2 expression (and thus the Sap2 protein level) and other SPS-responsive genes. CM, cell membrane; NM, nuclear membrane. An asterisk indicates the active form of a particular protein, and a dashed line represents a hypothetical correlation.
